Some cellular and molecular aspects of prion neuroinvasion
Peripheral prion pursuit. Adriano Aguzzi. J Clin Invest. 2001 Sep 1;108(5):661-662. PMC209391, F1

Some cellular and molecular aspects of prion neuroinvasion. Prion diseases such as scrapie manifest as afflictions of the central nervous system. After being taken up orally, prions must cross the epithelial barrier of the gut, probably via gastrointestinal Mcells (). Thereafter, en route to the brain, they colonize several organ systems, taking advantage of multiple cell types to effect neuroinvasion. The experiments reported by Aucouturier and colleagues () indicate that dendritic cells (DCs) (but also lymphoid cells) isolated from spleens of prion-infected mice can induce disease when injected intravenously into immunodeficient Rag-1–/– mice, suggesting a possible DC-dependent route to neuroinvasion. Other possible roles of dendritic cells in this disease pathway are discussed in the text.
